EGLN3 (egl nine homolog 3 (C. elegans))
Signalling relations curated in SPIKE. Organism: Homo sapiens.

- Member of: EGLN (family)
- Upstream: MIR122 inhibits (-) EGLN3. Luciferase activity assay [Tsai 2009, PMID 19296470]
- Upstream: OS9 activates (+) EGLN3 by physical interaction [Berra 2006, PMID 16391536]
- Upstream: HIF1A/ARNT regulates (effect not stated) EGLN3 by transcription regulation [Pescador 2005, PMID 15823097]
- Downstream: EGLN3 inhibits (-) HIF1A [Berra 2006, PMID 16391536]
- Interacts with: SIAH2 (IP) [PMID 16713569]; EPAS1 [PMID 12788921]; HIF1A (Y2H) [PMID 15474027, 17145710]